GLC3 (SGD:S000000737)
Organism: Saccharomyces cerevisiae S288C
Type: Gene Ontology causal activity model

Annotated activities:
- GLC3 has 1,4-alpha-glucan branching enzyme activity [mutant phenotype: PMID 1729600]
- GLC3 acts in glycogen biosynthetic process [mutant phenotype: PMID 1729600]
Other statements:
- GLC3 (located in cytoplasm) [high throughput direct assay: PMID 22842922]